PLXNA2: pathway-derived functional interactions
Reactome functional interaction network. Organism: Homo sapiens.

PLXNA2 acts on [catalysis, same complex, shared input] CDK5, CDK5R1, CRMP1, DPYSL2, DPYSL3, DPYSL4, DPYSL5.
PLXNA2 acts on [catalysis] LIMK1, RRAS.
PLXNA2 is acted on by [catalysis, same complex, shared input] FES.
PLXNA2 is acted on by [catalysis] GSK3B.
PLXNA2 is functionally linked, without direction, to [same complex, shared input] FARP2, NRP1, PAK1, PAK2, PAK3, RAC1, RND1, SEMA3A, SEMA6A.
PLXNA2 is functionally linked, without direction, to [same complex] FYN.